LRRK2
Organism: Homo sapiens
Modification: phosphorylation
Protein name: Leucine-rich repeat serine/threonine-protein kinase 2

Substrates and sites (the sources may list a subunit or partner of the modifying enzyme):
- AKT1: Ser473 [HPRD, PhosphoSite, REACH, RLIMS-P, SIGNOR, phosphoELM; PMID 21658387, 24916379]
- AP2M1: Thr156 [PhosphoSite, SIGNOR, Sparser; PMID 34315807]
- APP: Thr743 [PhosphoSite, REACH; PMID 28720718]
- ARHGEF7: Thr164 [SIGNOR; PMID 21048939]
- BCL2: Thr56 [REACH, SIGNOR; PMID 25446991]
- DNAJC6: Ser570 [PhosphoSite]
- DNM1L: Thr595 [PhosphoSite, REACH, SIGNOR; PMID 30022868, 32655368, 23813973]
- EZR: Thr567 [HPRD, PhosphoSite, phosphoELM]
- FZD3: Thr598 [PhosphoSite, REACH, Sparser; PMID 32641508]
- LARS1: Thr293 [PhosphoSite, SIGNOR; PMID 30411383]
- LRRK2: Ser3 [PhosphoSite]; Ser5 [PhosphoSite]; Thr424 [PhosphoSite]; Thr524 [PhosphoSite]; Thr776 [PhosphoSite]; Thr826 [PhosphoSite]; Thr833 [PhosphoSite]; Thr838 [PhosphoSite]; Ser910 [PhosphoSite, REACH, RLIMS-P, Sparser; PMID 20659021, 23963789, 26517051, 27474410, 34004238]; Ser935 [PhosphoSite, REACH, RLIMS-P, Sparser; PMID 23963789, 24836358, 24917786, 27314038, 27474410, 27658356, 27799832, 34004238]; Ser955 [PhosphoSite, Sparser; PMID 34004238]; Ser973 [PhosphoSite, Sparser; PMID 34004238]; Ser1124 [PhosphoSite]; Ser1253 [PhosphoSite]; Ser1283 [PhosphoSite]; Ser1292 [PhosphoSite, RLIMS-P; PMID 23241745, 24025585, 25009464, 25426138, 26251043, 26517051, 27297049, 27474410, 27799832, 27812199, 27832104, 28292328, 29166931, 29177506]; Tyr1332 [PhosphoSite]; Thr1343 [PhosphoSite, RLIMS-P; PMID 21603132, 24275654]; Ser1345 [PhosphoSite]; Thr1348 [PhosphoSite, RLIMS-P; PMID 21858031, 23924436]; Thr1357 [PhosphoSite, RLIMS-P; PMID 23924436]; Thr1368 [PhosphoSite]; Tyr1402 [PhosphoSite]; Ser1403 [PhosphoSite, SIGNOR; PMID 19824698]; Thr1404 [PhosphoSite, SIGNOR; PMID 19824698]; Thr1410 [PhosphoSite, RLIMS-P, SIGNOR; PMID 19824698, 21060682, 24942733, 25899482, 27832104]; Ser1443 [PhosphoSite]; Ser1444 [PhosphoSite]; Ser1445 [PhosphoSite]; Thr1452 [PhosphoSite]; Ser1457 [PhosphoSite]; Ser1467 [PhosphoSite]; Thr1470 [PhosphoSite]; Tyr1485 [PhosphoSite]; Thr1491 [PhosphoSite, RLIMS-P, SIGNOR; PMID 19824698, 24836358, 25009464, 26375402]; Thr1503 [PhosphoSite, RLIMS-P; PMID 21806997]; Ser1508 [PhosphoSite]; Ser1536 [PhosphoSite]; Thr1612 [PhosphoSite]; Ser1647 [PhosphoSite]; Thr1849 [PhosphoSite]; Ser1853 [PhosphoSite]; Thr1912 [PhosphoSite]; Ser1913 [PhosphoSite]; Thr1967 [PhosphoSite, RLIMS-P, SIGNOR; PMID 19824698]; Thr1969 [PhosphoSite, RLIMS-P, SIGNOR; PMID 19824698]; Thr2031 [PhosphoSite, RLIMS-P, SIGNOR; PMID 20595391, 20642453]; Ser2032 [KEA, PhosphoSite, SIGNOR; PMID 18397888, 20595391]; Thr2035 [KEA, PhosphoSite, RLIMS-P, SIGNOR; PMID 18397888, 20595391, 21603132]; Ser2257 [PhosphoSite]; Thr2483 [PhosphoSite, RLIMS-P; PMID 25009464]; Thr2524 [PhosphoSite]
- MAP3K5: Thr825 [PhosphoSite, SIGNOR; PMID 28888991]; Thr838 [PhosphoSite]
- MAPT: Thr149 [PhosphoSite]; Thr153 [PhosphoSite]; Thr169 [PhosphoSite]; Thr181 [PhosphoSite]; Thr205 [PhosphoSite]; Thr212 [PhosphoSite]; Thr231 [PhosphoSite]; Thr263 [PhosphoSite]
- MSN: Thr558 [HPRD, KEA, PhosphoSite, REACH, SIGNOR, Sparser, phosphoELM; PMID 15634677, 17447891, 9516463, 9856983, 18973807, 19027715, 19152505, 19570025, 19740074, 19890007, 20696313, 20949042, 21603132, 8537411]
- NLRC4: Ser533 [REACH, SIGNOR, Sparser; PMID 28821568, 32714591]
- NSF: Thr645 [PhosphoSite, REACH, RLIMS-P, SIGNOR, Sparser; PMID 26758690]
- PRDX3: Thr146 [SIGNOR; PMID 21850687]
- PTK2: Thr474 [REACH, RLIMS-P, SIGNOR, Sparser; PMID 26365310]
- RAB10: Thr73 [PhosphoSite, REACH, SIGNOR, Sparser; PMID 26824392, 28860483, 29127255, 29308544, 29562525, 31054512, 31618685, 31920513, 32250352, 32601174, 32903744, 34125248, 35071308]
- RAB29: Thr71 [SIGNOR, Sparser; PMID 29212815]; Ser72 [REACH, RLIMS-P, SIGNOR, Sparser; PMID 29212815, 29223392, 31435807]
- RAB5B: Thr6 [PhosphoSite, REACH, RLIMS-P, Sparser; PMID 25605758, 27903237, 29439717]
- RAB8A: Thr72 [PhosphoSite, REACH, SIGNOR, Sparser; PMID 29308544, 29357897, 29482628, 30209220, 31054512, 32227113, 33546409, 33887226]
- RDX: Thr564 [HPRD, KEA, PhosphoSite, phosphoELM; PMID 17447891]
- RIPK2: Ser176 [REACH, SIGNOR; PMID 27830463]
- RPS11: Thr28 [PhosphoSite]; Thr46 [PhosphoSite]; Thr54 [PhosphoSite]
- RPS15: Thr136 [PhosphoSite, SIGNOR, Sparser; PMID 24725412]
- SH3GL2: Ser75 [RLIMS-P, SIGNOR, Sparser; PMID 22998870, 24778241, 32061929]
- SNAPIN: Thr117 [PhosphoSite, REACH, SIGNOR, Sparser; PMID 23949442, 33922505]
- SNCA: Ser129 [REACH, RLIMS-P, SIGNOR, Sparser; PMID 19576176, 20127702, 22658533, 22924508, 24907399]
- SQSTM1: Thr138 [PhosphoSite, REACH, RLIMS-P, Sparser; PMID 29519959, 32714591, 33805527]
- TP53: Thr304 [PhosphoSite, REACH, RLIMS-P, Sparser; PMID 26384650, 27914807, 30022868]; Thr377 [PhosphoSite, REACH, RLIMS-P, Sparser; PMID 26384650, 27914807, 30022868]